Gray platelet syndrome
KEGG disease H02097
Also called: Bleeding disorder platelet-type 4
Category: Hematologic disease

Gray platelet syndrome (GPS) is a mild to moderate bleeding disorder characterized by the presence of macrothrombocytopenia and gray-appearing platelets in a peripheral blood smear. The diagnosis of GPS is based on the absence of platelet alpha-granules as observed by an electron microscope. Analysis of platelet contents in GPS demonstrates significantly decreased levels of several alpha-granule proteins, including (among others) fibrinogen, von Willebrand factor (VWF), thrombospondin, and factor V. While NBEAL2 is the major source of mutations in GPS, other gene variants may give rise to significant alpha-granule deficiencies in platelets.

## Genes
  NBEAL2 (neurobeachin like 2)

## Classification
  Human diseases in ICD-11 classification > 03 Diseases of the blood or blood-forming organs > Coagulation defects, purpura or other haemorrhagic or related conditions > 3B62  Qualitative platelet defects

## Cross-references
  ICD-11: 3B62.00
  MeSH: D055652
  OMIM: 139090

## References
  Raccuglia G. Gray platelet syndrome. A variety of qualitative platelet disorder. Am J Med 51:818-28 (1971) PMID:5129551
  Nurden AT and Nurden P. Should any genetic defect affecting alpha-granules in platelets be classified as gray platelet syndrome? Am J Hematol 91:714-8 (2016) doi:10.1002/ajh.24359
  Di Paola J and Johnson J. Thrombocytopenias due to gray platelet syndrome or THC2 mutations. Semin Thromb Hemost 37:690-7 (2011) doi:10.1055/s-0031-1291379
  Gunay-Aygun M et al. NBEAL2 is mutated in gray platelet syndrome and is required for biogenesis of platelet alpha-granules. Nat Genet 43:732-4 (2011) doi:10.1038/ng.883
  Albers CA et al. Exome sequencing identifies NBEAL2 as the causative gene for gray platelet syndrome. Nat Genet 43:735-7 (2011) doi:10.1038/ng.885
  Kahr WH et al. Mutations in NBEAL2, encoding a BEACH protein, cause gray platelet syndrome. Nat Genet 43:738-40 (2011) doi:10.1038/ng.884
